Organism: Homo sapiens
Category: Drug Action

## Compounds and other labels in the diagram
Vorinostat

Pathway: Vorinostat Drug Metabolism Action Pathway (SMP0143843, PW145511)